Argininosuccinate lyase (gene ASL, UniProt P04424, HMDBP00697, locus 7q11.21); also called ASAL, Arginosuccinase

Organism: Homo sapiens
Type: enzyme
EC: 4.3.2.1
General function: Involved in argininosuccinate lyase activity
Domains: Lyase_1 (PF00206)

Reactions
reaction R01086 (experimental data)

Pathways
Alanine, aspartate and glutamate metabolism (map00250); Arginine and proline metabolism (map00330); Arginine and proline metabolism (map00330); Arginine: Glycine Amidinotransferase Deficiency (AGAT Deficiency) (SMP00362); Argininemia (SMP00357); Argininosuccinic Aciduria (SMP00003); Aspartate Metabolism (SMP00067); Canavan Disease (SMP00175); Carbamoyl Phosphate Synthetase Deficiency (SMP00002); Citrullinemia Type I (SMP00001); Creatine deficiency, guanidinoacetate methyltransferase deficiency (SMP00504); Guanidinoacetate Methyltransferase Deficiency (GAMT Deficiency) (SMP00188); Hyperornithinemia with gyrate atrophy (HOGA) (SMP00505); Hyperornithinemia-hyperammonemia-homocitrullinuria [HHH-syndrome] (SMP00506); Hyperprolinemia Type I (SMP00361); Hyperprolinemia Type II (SMP00360); Hypoacetylaspartia (SMP00192); L-arginine biosynthesis; L-arginine:glycine amidinotransferase deficiency (SMP00507); Ornithine Aminotransferase Deficiency (OAT Deficiency) (SMP00363); Ornithine Transcarbamylase Deficiency (OTC Deficiency) (SMP00205); Prolidase Deficiency (PD) (SMP00207); Prolinemia Type II (SMP00208); Urea Cycle (SMP00059); urea cycle

Associated metabolites
Argininosuccinic acid; Fumaric acid; L-Arginine; Canavaninosuccinate; Carbamoyl

Gene Ontology
Biological process: arginine catabolic process; urea cycle; arginine biosynthetic process via ornithine; internal protein amino acid acetylation
Cellular component: cytosol
Function: catalytic activity; lyase activity; carbon-nitrogen lyase activity; amidine-lyase activity; argininosuccinate lyase activity
Molecular function: argininosuccinate lyase activity
Process: metabolic process; cellular metabolic process; cellular amino acid and derivative metabolic process; cellular amino acid metabolic process; glutamine family amino acid metabolic process; arginine metabolic process; arginine biosynthetic process; arginine biosynthetic process via ornithine

References
PMID 15489334, PMID 16959974, PMID 20167786, PMID 3391281, PMID 3463959, PMID 2644168, PMID 3368457, PMID 9256435, PMID 11747432, PMID 1705937, PMID 2263616, PMID 12408190, PMID 17326097